NPY4R (pancreatic polypeptide receptor 1)
Signalling relations curated in SPIKE. Organism: Homo sapiens.

- Member of: Rhodopsin-beta (family)